Organism: Haloarcula marismortui (strain ATCC 43049 / DSM 3752 / JCM 8966 / VKM B-1809) (Halobacterium marismortui)

Sub-pathway: N-formimidoyl-L-glutamate from L-histidine
Step 3 of 3: Imidazolonepropionase, gene hutI (rrnAC1790), UniProt Q5V1C1, EC 3.5.2.7
  4-imidazolone-5-propanoate + H2O = N-formimidoyl-L-glutamate [RHEA:23660]
  Cofactors: Zn(2+), Fe(3+)
  Location: Cytoplasm
  Function: Catalyzes the hydrolytic cleavage of the carbon-nitrogen bond in imidazolone-5-propanoate to yield N-formimidoyl-L-glutamate. It is the third step in the universal histidine degradation pathway.
  Evidence for the pathway: by sequence model

Pathway: L-histidine degradation into L-glutamate (amino-acid degradation) in Haloarcula marismortui (strain ATCC 43049 / DSM 3752 / JCM 8966 / VKM B-1809) (Halobacterium marismortui).
